Published model iRS605_fixed: genome-scale metabolic model of an organism that the file does not name

The model has 794 reactions, 690 metabolites and 0 genes. Metabolites by compartment: cytosol 592, extracellular space 98.
The model file names no subsystems; reactions are grouped by the subsystem or pathway that their identifiers have in BiGG, VMH, KEGG or MetaCyc, so a group may be only a fragment of its pathway.

Subsystems (reactions, genes):
- Exchange and demand reactions: 88, 0
- Reactions with no subsystem: 81, 0
- Transport: 71, 0
- Cofactor and Prosthetic Group Biosynthesis: 59, 0
- Nucleotide Salvage Pathway: 54, 0
- Exchange/demand reaction: 51, 0
- Membrane Lipid Metabolism: 33, 0
- Cell Envelope Biosynthesis: 27, 0
- Transport, extracellular: 26, 0
- Alternate Carbon Metabolism: 22, 0
- Purine and Pyrimidine Biosynthesis: 22, 0
- Arginine and proline metabolism: 20, 0
- tRNA charging: 19, 0
- Glycolysis / Gluconeogenesis: 19, 0
- Lipopolysaccharide Biosynthesis / Recycling: 18, 0
- Threonine and Lysine Metabolism: 15, 0
- Tyrosine, Tryptophan, and Phenylalanine Metabolism: 14, 0
- Citric Acid Cycle: 13, 0
- Oxidative Phosphorylation: 11, 0
- Folate Metabolism: 10, 0
- Valine, leucine, and isoleucine metabolism: 9, 0
- Alanine and Aspartate Metabolism: 7, 0
- Pyruvate metabolism: 6, 0
- Glycine and Serine Metabolism: 6, 0
- Cysteine Metabolism: 5, 0
- Methionine Metabolism: 5, 0
- Glycerophospholipid metabolism: 5, 0
- Transport, Vacuolar: 5, 0
- Anaplerotic Reactions: 5, 0
- Pentose phosphate pathway: 5, 0
- Glutamate metabolism: 4, 0
- Nucleotide interconversion: 3, 0
- Fatty Acid Metabolism: 3, 0
- Galactose metabolism: 3, 0
- Riboflavin metabolism: 2, 0
- Carbohydrates and related molecules: 2, 0
- Other function: 2, 0
- Sterol Metabolism: 2, 0
- Sphingolipid metabolism: 2, 0
- Amino acids and related molecules: 2, 0
- Glutathione metabolism: 2, 0
- Histidine metabolism: 2, 0
- Purine synthesis: 2, 0
- Cell Wall/Membrane/Envelope Metabolism: 1, 0
- Purine metabolism (De novo): 1, 0
- ATP-driven transport: 1, 0
- NAD Metabolism: 1, 0
- Biomass and maintenance functions: 1, 0
- ROS Detoxification: 1, 0
- Folate biosynthesis: 1, 0
- Tetrahydramethanopterin Biosynthesis: 1, 0
- Fructose and mannose metabolism: 1, 0
- Methane metabolism: 1, 0
- Heme synthesis: 1, 0
- Glycine, serine and threonine metabolism: 1, 0
- One carbon pool by folate: 1, 0
- Glycine, serine, alanine, and threonine metabolism: 1, 0
- Putative Transporters: 1, 0
- Glyoxylate Metabolism: 1, 0
- Methylglyoxal Metabolism: 1, 0
- Lipids: 1, 0
- Butanoate metabolism: 1, 0
- Pyrimidine catabolism: 1, 0
- Polyprenyl Metabolism: 1, 0
- Methionine and cysteine metabolism: 1, 0
- Oxidoreduction of electron transfer metabolites: 1, 0
- Membrane bioenergetics: 1, 0
- Central Metabolism: 1, 0
- Peptidoglycan Metabolism: 1, 0
- Translation: 1, 0
- COA SYNTHESIS: 1, 0
- Nucleotides and nucleic acids: 1, 0
- Cell wall: 1, 0
- Sulfur metabolism: 1, 0
- Pyrimidine metabolism: 1, 0

Biomass reaction FT biomass (demand): 0.05 5-Methyltetrahydrofolate + 5e-05 Acetyl-CoA + 0.012208 L-Alanine + 0.001 AMP + 0.002283 L-Arginine + 0.010908 L-Asparagine + 0.014961 L-Aspartate + 950 ATP + 6e-06 Coenzyme A + 0.126 CTP + 0.00031 L-Cysteine + 0.0247 dATP + 0.0254 dCTP + 0.0254 dGTP + 0.0247 dTTP + 5e-05 FAD + 0.003829 L-Glutamine + 0.004897 L-Glutamate + 0.0256 Glycine + 0.154 Glycogen C6H10O5 + 0.203 GTP + 45.5608 H2O + 0.001611 L-Histidine + 0.002764 L-Isoleucine + 0.004003 L-Leucine + 0.0084 lipopolysaccharide (Ecoli) + 0.009342 L-Lysine + 0.001843 L-Methionine + 0.00215 Nicotinamide adenine dinucleotide + 5e-05 Nicotinamide adenine dinucleotide - reduced + 0.00013 Nicotinamide adenine dinucleotide phosphate + 0.0004 Nicotinamide adenine dinucleotide phosphate - reduced + 0.001935 Phosphatidylethanolamine (ecoli) + 0.0276 Peptidoglycan subunit of E.coli + 0.000464 Phospatidylglycerol (Ecoli) + 0.002951 L-Phenylalanine + 0.005615 L-Proline + 5.2e-05 phosphatidylserine (Ecoli) + 0.035 Putrescine + 0.007613 L-Serine + 0.007 Spermidine + 3e-06 Succinyl-CoA + 0.006822 L-Threonine + 0.00192 L-Tryptophan + 0.00069 L-Tyrosine + 0.003 UDPglucose + 0.136 UTP + 0.005443 L-Valine => 950 ADP + 950 H+ + 950 Phosphate + 0.7302 Diphosphate